Relations of Homo sapiens PTP4A2 in HumanCyc, through Pathway Commons
Pathway Commons derived these pairs by rule from the database's reactions. Any PMIDs belong to those reactions, and may not test the pair.

PTP4A2 catalyses a step that precedes the step catalysed by SELENOO [PMID 30270044]; TPST1 [PMID 9501187]; TPST2.